Otop1 (MGI:MGI:2388363)
GO-CAM causal activity model. Organism: Mus musculus.

Annotated activities:
- Otop1 acts causally upstream of or within inner ear morphogenesis [mutant phenotype: PMID 12651873]
- Otop1 acts causally upstream of or within detection of gravity [mutant phenotype: PMID 12651873]
Other statements:
- Otop1 (located in membrane) [direct assay: PMID 12651873]